Target: PSMD3
Organism: Homo sapiens
Identifier: O43242
Protein name: 26S proteasome non-ATPase regulatory subunit 3

Regulation collected from pathway and interaction resources:
1. CSNK2A1 (Casein kinase II subunit alpha) acts on PSMD3 [PhosphoSite; PMID 30348842]
2. Signalling regulators without a cited paper, each inhibits PSMD3: SNCA [Wang]
3. AR (Androgen receptor) regulates transcription of PSMD3 [HTRIdb; PMID 20610535]
4. BRCA2 (Breast cancer type 2 susceptibility protein) regulates transcription of PSMD3 [TRRUST; PMID 17563742]
5. Small molecules without a cited paper, each acts on PSMD3: 11556711, 25183872, 387447 [CancerDrugsDB]
6. Phosphorylation at Ser6 by CSNK2A1 [PhosphoSite]
7. Binding partners, no direction known: BRCA2 [SPIKE; PMID 17563742]; PAAF1 [HINT, IntAct, SPIKE, Wang; PMID 17353931, 33961781, 35271311, 17145710]; PSMA1 [Macrophage, Wang; PMID 15653075, 9620878, 9741626]; PSMA2 [HINT, Macrophage, Wang; PMID 33961781, 35271311, 15653075, 9620878, 9741626]; PSMA3 [Macrophage, Wang; PMID 15653075, 9620878, 9741626]; PSMA4 [Macrophage, Wang; PMID 15653075, 9620878, 9741626]; PSMA5 [Macrophage, Wang; PMID 15653075, 9620878, 9741626]; PSMA6 [HINT, HuRI, IntAct, Macrophage, Wang; PMID 35271311, 32296183, 15653075, 9620878, 9741626]; PSMA7 [Macrophage, Wang; PMID 15653075, 9620878, 9741626]; PSMB1 [Macrophage, Wang; PMID 9620878, 9741626]; PSMB10 [Macrophage, Wang; PMID 15653075]; PSMB2 [Macrophage, Wang; PMID 9620878, 9741626]; PSMB3 [HINT, Macrophage, Wang; PMID 33961781, 35271311, 15653075, 9620878, 9741626]; PSMB4 [HINT, Macrophage, Wang; PMID 33961781, 35271311, 15653075, 9620878, 9741626]; PSMB5 [Macrophage, Wang; PMID 9620878, 9741626]; PSMB6 [Macrophage, Wang; PMID 15653075, 9620878, 9741626]; PSMB7 [Macrophage, Wang; PMID 15653075, 9620878, 9741626]; PSMB8 [Macrophage, Wang; PMID 15653075, 9620878, 9741626]; PSMB9 [Macrophage, Wang; PMID 15653075]; PSMC1 [HINT, Macrophage, Wang; PMID 26496610, 30479383, 33961781, 35271311, 9476896]; PSMC2 [Macrophage, Wang; PMID 9476896]; PSMC3 [HINT, Macrophage, Wang; PMID 33961781, 35271311, 9476896]; PSMC4 [HINT, Macrophage, Wang; PMID 27791164, 28292943, 29636472, 30479383, 32783951, 33961781, 35271311, 35477760, 35858375, 9476896]; PSMC5 [HINT, Macrophage, Wang; PMID 19490896, 27428775, 27791164, 28292943, 29636472, 30479383, 32783951, 33961781, 35271311, 35477760, 35858375, 9476896]; PSMC6 [HINT, Macrophage, Wang; PMID 33961781, 35271311, 9476896]; PSMD1 [HINT, Macrophage, Wang; PMID 27342858, 27428775, 27791164, 28292943, 29636472, 30479383, 32783951, 33961781, 35271311, 35477760, 35858375, 9476896]; PSMD10 [HINT, IntAct, SPIKE, Wang; PMID 17353931, 33961781, 35271311, 17145710]; PSMD11 [HINT, Macrophage, Wang; PMID 27342858, 27428775, 27791164, 29636472, 30479383, 32783951, 33961781, 35271311, 35477760, 35858375, 9476896]; PSMD12 [HINT, Wang; PMID 33961781, 35271311]; PSMD13 [HINT, IntAct, Macrophage, SPIKE, Wang; PMID 17353931, 33961781, 35271311, 9476896]
8. Binding partners, no direction known: PSMD14 [HINT, Wang; PMID 19615732, 26496610, 27342858, 27428775, 27791164, 28292943, 29636472, 30479383, 33961781, 35477760, 35858375]; PSMD2 [HINT, IntAct, Macrophage, Wang; PMID 33961781, 35271311, 25036637, 9476896]; PSMD4 [HINT, IntAct, Macrophage, SPIKE, Wang; PMID 16990800, 33961781, 35271311, 9476896]; PSMD5 [HINT, Macrophage, Wang; PMID 19490896, 33961781, 9476896]; PSMD6 [HINT, IntAct, Macrophage, SPIKE, Wang; PMID 17353931, 27342858, 27428775, 27791164, 28292943, 28541292, 29636472, 30479383, 32783951, 33961781, 35271311, 35477760, 35858375, 9476896, 17145710]; PSMD7 [HINT, Macrophage, Wang; PMID 19615732, 27342858, 27428775, 27791164, 28292943, 28541292, 29636472, 30479383, 32783951, 33961781, 35271311, 35477760, 35858375, 9476896]; PSMD8 [HINT, Macrophage, Wang; PMID 27342858, 27428775, 27791164, 28292943, 28541292, 29636472, 30479383, 32783951, 33961781, 35477760, 35858375, 9476896]; PSMD9 [HINT, Wang; PMID 33961781, 35271311]; SEM1 [HINT, IntAct, Lit-BM-17, Wang; PMID 17563742, 27342858, 27428775, 27791164, 28541292, 29636472, 30479383, 32783951, 35271311, 35477760, 35858375, 25416956, 15610744, 16239144, 18775730, 24515614]; SEM1 [HINT, IntAct, Lit-BM-17, Wang; PMID 17563742, 27342858, 27428775, 27791164, 28541292, 29636472, 30479383, 32783951, 35271311, 35477760, 35858375, 25416956, 15610744, 16239144, 18775730, 24515614]; TRAF6 [CancerCellMap, InnateDB, NetPath, SPIKE, Wang; PMID 14743216, 17145710]; UCHL5 [HINT, Wang; PMID 18922472, 19490896, 19615732, 33961781, 35271311]; ZBTB43 [HuRI, IntAct; PMID 25416956, 31515488, 32296183]

Intercellular roles and location: ecm, intracellular
NetPath pathways: Tumor necrosis factor (TNF) alpha